# SDHB, succinate dehydrogenase complex, subunit B, iron sulfur (Ip) (Macaca mulatta)

Lipid-related gene in the LIPID MAPS Proteome Database (LMP014806). Gene ID 699810. UniProt F7GTK4.

Alternate names: succinate dehydrogenase [ubiquinone] iron-sulfur subunit, mitochondrial;
Map Location: chromosome:1
EC Number: 1.3.5.1
KEGG pathways: Alzheimer's disease; Carbon metabolism; Citrate cycle (TCA cycle); Citrate cycle (TCA cycle, Krebs cycle); Citrate cycle, second carbon oxidation, 2-oxoglutarate => oxaloacetate; Huntington's disease; Metabolic pathways; Non-alcoholic fatty liver disease (NAFLD); Oxidative phosphorylation; Parkinson's disease; Succinate dehydrogenase (ubiquinone)
GO function: 2 iron, 2 sulfur cluster binding (IEA); electron carrier activity (IEA); oxidoreductase activity (IEA)
GO process: tricarboxylic acid cycle (IEA)
Domains: 2Fe-2S ferredoxin, iron-sulphur binding site; 2Fe-2S ferredoxin-type domain; 4Fe-4S ferredoxin, iron-sulphur binding, conserved site; 4Fe-4S ferredoxin-type, iron-sulphur binding domain; Alpha-helical ferredoxin; Beta-grasp domain; Succinate dehydogenase/fumarate reductase N-terminal; Succinate dehydrogenase/fumarate reductase iron-sulphur protein